References for The Mitochondrial Fission Factor (MFF) Family (TC 8.A.166)
============================================================

Rao, V.A. (2019). Targeting Mitochondrial Fission to Trigger Cancer Cell Death. Cancer Res 79: 6074-6075.
Seo, J.H., Y.C. Chae, A.V. Kossenkov, Y.G. Lee, H.Y. Tang, E. Agarwal, D.I. Gabrilovich, L.R. Languino, D.W. Speicher, P.K. Shastrula, A.M. Storaci, S. Ferrero, G. Gaudioso, M. Caroli, D. Tosi, M. Giroda, V. Vaira, V.W. Rebecca, M. Herlyn, M. Xiao, D. Fingerman, A. Martorella, E. Skordalakes, and D.C. Altieri. (2019). MFF Regulation of Mitochondrial Cell Death Is a Therapeutic Target in Cancer. Cancer Res 79: 6215-6226.